A compound

Properties
* Formula: C65H100O19
* Exact mass: 1184.6859
* Mol weight: 1185.4781

Classification
* Natural toxins > Marine biotoxins > Ciguatera fish poisoning; CFP > Cyclic polyethers

Name of this compound: Gambieric acid C
KEGG compound C16887

Cross-references
* PubChem: 96023390
* ChEBI: 80779
* NIKKAJI: J1.427.143K
